# ALDH1A2
Organism: Homo sapiens
Identifier: O94788
Protein name: Retinal dehydrogenase 2

Regulation collected from pathway and interaction resources:
- PSIP1 (PC4 and SFRS1-interacting protein) activates ALDH1A2 [SPIKE; PMID 15238362]
- UBE3A (Ubiquitin-protein ligase E3A) inhibits ALDH1A2 [SIGNOR; PMID 29076503]
- GATA3 (Trans-acting T-cell-specific transcription factor GATA-3) induces transcription of ALDH1A2 [ExTRI, ReMap, TRRUST, DoRothEA confidence B; PMID 9819382]
- IRF4 (Interferon regulatory factor 4) induces transcription of ALDH1A2 [GOA, ReMap, DoRothEA confidence D; PMID 30413670]
- SPI1 (Transcription factor PU.1) induces transcription of ALDH1A2 [GOA, PAZAR, ReMap, DoRothEA confidence B; PMID 30413670]
- TAL1 (T-cell acute lymphocytic leukemia protein 1) induces transcription of ALDH1A2 [ExTRI, ReMap, TRRUST, DoRothEA confidence A; PMID 9819382]
- Small molecules without a cited paper, each acts on ALDH1A2: 444795 [CancerDrugsDB]

Intercellular roles and location: extracellular, intracellular